Drug: Idursulfase (USAN/INN)
KEGG drug D04499
Also called: Idursulfase (genetical recombination) (JAN); Elaprase (TN)

Properties:
- Type: Peptide Enzyme replacement therapy product
- Sequence: SETQANSTTD ALNVLLIIVD DLRPSLGCYG DKLVRSPNID QLASHSLLFQ NAFAQQAVCA PSRVSFLTGR RPDTTRLYDF NSYWRVHAGN FSTIPQYFKE NGYVTMSVGK VFHPGISSNH TDDSPYSWSF PPYHPSSEKY ENTKTCRGPD GELHANLLCP VDVLDVPEGT LPDKQSTEQA IQLLEKMKTS ASPFFLAVGY HKPHIPFRYP KEFQKLYPLE NITLAPDPEV PDGLPPVAYN PWMDIRQRED VQALNISVPY GPIPVDFQRK IRQSYFASVS YLDTQVGRLL SALDDLQLAN STIIAFTSDH GWALGEHGEW AKYSNFDVAT HVPLIFYVPG RTASLPEAGE KLFPYLDPFD SASQLMEPGR QSMDLVELVS LFPTLAGLAG LQVPPRCPVP SFHVELCREG KNLLKHFRFR DLEEDPYLPG NPRELIAYSQ YPRPSDIPQW NSDKPSLKDI KIMGYSIRTI DYRYTVWVGF NPDEFLANFS DIHAGELYFV DSDPLQDHNM YNDSQGGDLF QLLMP

Efficacy:
- Lysosomal storage disease treatment, Enzyme replacement (iduronate-2-sulfatase)

Diseases:
- Hunter syndrome

Targets:
- IDS* [HSA_VAR:3423v1]

Pathways of the targets:
- Glycosaminoglycan degradation (hsa00531)
- Lysosome biogenesis (hsa04142)

Networks:
- Glycosaminoglycan degradation (nt06012)

Classification:
- Anatomical Therapeutic Chemical (ATC) classification > A ALIMENTARY TRACT AND METABOLISM > A16 OTHER ALIMENTARY TRACT AND METABOLISM PRODUCTS > A16A OTHER ALIMENTARY TRACT AND METABOLISM PRODUCTS > A16AB Enzymes > A16AB09 Idursulfase
- USP drug classification > Genetic, Enzyme, or Protein Disorder: Replacement, Modifiers, Treatment > Idursulfase
- Therapeutic category of drugs in Japan > 3  Agents affecting metabolism > 39  Other agents affecting metabolism > 395  Enzyme preparations > 3959  Others
- Target-based classification of drugs > Enzymes > Hydrolases (EC3) > Sulfatases > IDS* [HSA_VAR:3423v1]
- New drug approvals in the USA [br08319.html] > New molecular entities and new therapeutic biological products
- New drug approvals in Europe [br08329.html] > European public assessment reports (EPAR) authorised medicine
- New drug approvals in Japan [br08318.html] > Drugs with new active ingredients
- New drug approvals in the USA, Europe and Japan [br08328.html] > Approval dates by FDA, EMA and PMDA
- Pharmacogenomic biomarkers [br08341.html] > Germline mutations in genetic disorder treatments

Comment:
- Therapeutic category: 3959
- ATC code: A16AB09
- Product: D04499<JP/US>

Cross-references:
- CAS: 50936-59-9
- PubChem: 47206347
